Pathway figure: Combined gene expression and predicted activation information for the mTOR pathway in the heart and small intestine
Paper: Growth and stress response mechanisms underlying post-feeding regenerative organ growth in the Burmese python. Audra L. Andrew, et al. BMC Genomics. 2017;18:338. PMC5412052, F5
Text mining of the figure suggests these Homo sapiens genes: PC, TSC1, TSC2, EIF4E, ATG13, ELF3, RHO, EIF4B, RPSA, INSR, PDK1, RHEB, MT-TA, RAF1, PTEN, SREBF1, SREBF2

Caption: Combined gene expression and predicted activation information for the mTOR pathway in the heart and small intestine. a Gene expression and predicted activity for the mTOR pathway in the heart. b Gene expression and predicted activity for the mTOR pathway in the small intestine. Differentially expressed genes identified in our RNAseq data set are highlighted in red (upregulated) and blue (downregulated) while predicted activation states are highlighted in orange (activation) and green (inhibition). c CPA and URMA results for pathways and upstream regulatory molecules involved in mTOR signaling and other relevant growth pathways
